An enzyme

Reaction
2 alpha,alpha-trehalose 6-mycolate = alpha,alpha-trehalose + alpha,alpha-trehalose 6,6'-bismycolate

Reactions in KEGG
2 Trehalose monomycolate <=> alpha,alpha-Trehalose + Trehalose dimycolate (R13277)
2 alpha,alpha'-Trehalose 6-mycolate <=> alpha,alpha-Trehalose + alpha,alpha'-Trehalose 6,6'-bismycolate (R07248)

Substrates
alpha,alpha'-trehalose 6-mycolate

Products
alpha,alpha-trehalose; alpha,alpha'-trehalose 6,6'-bismycolate

Pathways
Mycolic acid biosynthesis (map00074)
Metabolic pathways (map01100)
Biosynthesis of secondary metabolites (map01110)

The enzyme described above: trehalose O-mycolyltransferase
EC 2.3.1.122
Class: Transferases > Acyltransferases > Transferring groups other than aminoacyl groups
Systematic name: alpha,alpha-trehalose-6-mycolate:alpha,alpha-trehalose-6-mycolate 6'-mycolyltransferase
Also called: alpha,alpha'-trehalose 6-monomycolate:alpha,alpha'-trehalose mycolyltransferase; alpha,alpha'-trehalose-6-mycolate:alpha,alpha'-trehalose-6-mycolate 6'-mycolyltransferase

Comment
Catalyses the exchange of mycolic acid between trehalose, trehalose mycolate and trehalose bismycolate. Trehalose 6-palmitate can also act as donor.

Orthologs
diacylglycerol O-acyltransferase / trehalose O-mycolyltransferase / mycolyltransferase Ag85 (fbp, K18851)

History
EC 2.3.1.122 created 1990

References
Sathyamoorthy N and Takayama K. Purification and characterization of a novel mycolic acid exchange enzyme from Mycobacterium smegmatis. J Biol Chem 262:13417-23 (1987) PMID:3654621
